MNXR162018: Phospholipid: diacylglycerol acyltransferase (16:0/16:1(9Z)/16:0)

Reaction: 1,2-Diacyl-sn-glycerol(16:0/16:1(9Z)) + Phosphatidylcholine(22:6(4Z,7Z,10Z,13Z,16Z,19Z)/16:0) = 1-22:6(4Z,7Z,10Z,13Z,16Z,19Z)-2-lysophosphatidylcholine + Triacylglycerol (16:0/16:1(9Z)/16:0)
Not balanced or not checked.

The same reaction in each source database:
- BiGG PLDAGAT_PALM_HDE_PALM_PC_7_c (Phospholipid: diacylglycerol acyltransferase (16:0/16:1(9Z)/16:0)): 1-22:6(4Z,7Z,10Z,13Z,16Z,19Z)-2-lysophosphatidylcholine + Triacylglycerol (16:0/16:1(9Z)/16:0) = 1,2-Diacyl-sn-glycerol(16:0/16:1(9Z)) + Phosphatidylcholine(22:6(4Z,7Z,10Z,13Z,16Z,19Z)/16:0)
